JAK1 (Janus kinase 1)
Signalling relations curated in SPIKE. Organism: Homo sapiens.

- Member of: JAK (family)
- Upstream: MIR17 inhibits (-) JAK1. Luciferase activity assay [Doebele 2010, PMID 20299512]
- Upstream: MIR20A inhibits (-) JAK1. RT-PCR [Doebele 2010, PMID 20299512]
- Upstream: IL6-R activates (+) JAK1 by physical interaction [Murray 2007, PMID 17312100]
- Upstream: IL10R activates (+) JAK1 by phosphorylation [Zhou 2001, PMID 11591769]
- Upstream: ISG15 activates (+) JAK1 by ubiquitination [Shuai 2003, PMID 14668806]
- Upstream: IFNR - Type I activates (+) JAK1 by physical interaction [Decker 2005, PMID 16110316]
- Upstream: IFNR - Type II activates (+) JAK1 by physical interaction [Decker 2005, PMID 16110316]
- Upstream: IL4R activates (+) JAK1 by physical interaction [Murray 2007, PMID 17312100]
- Upstream: PTPN6 inhibits (-) JAK1 by dephosphorylation [Migone 1998, PMID 9520455]
- Upstream: EGFR activates (+) JAK1 by phosphorylation [Leaman 1996, PMID 8524316]
- Upstream: PRKCZ activates (+) JAK1 by phosphorylation [Durn 2004, PMID 15526032]
- Upstream: JAK1 activates (+) JAK1 by phosphorylation [Gual 1998, PMID 9492017]
- Upstream: JAK3 activates (+) JAK1 by phosphorylation [Zhou 2000, PMID 10825200]
- Downstream: JAK1 activates (+) IRS1 by phosphorylation [Demoulin 1996, PMID 8756628] [Johnston 1995, PMID 7499365] [Zhou 2001, PMID 11591769] [Yin 1995, PMID 7544789]
- Downstream: JAK1 activates (+) IRS2 by phosphorylation [Johnston 1995, PMID 7499365] [Zhou 2001, PMID 11591769]
- Downstream: JAK1 activates (+) STAT3 by phosphorylation [Pilati 2011, PMID 21690253]
- Downstream: JAK1 activates (+) IL4R by phosphorylation [Jiang 2000, PMID 10856136]
- Downstream: JAK1 activates (+) FES by phosphorylation [Jiang 2001, PMID 11160325]
- Downstream: JAK1 activates (+) STAT6 by phosphorylation [Jiang 2000, PMID 10856136]
- Downstream: JAK1 activates (+) BTK by phosphorylation [Takahashi-Tezuka 1997, PMID 9178903]
- Downstream: JAK1 activates (+) JAK1 by phosphorylation [Gual 1998, PMID 9492017]
- Downstream: JAK1 activates (+) STAT5B by phosphorylation [Mirmohammadsadegh 2006, PMID 16741510] [Imada 2000, PMID 10781830]
- Downstream: JAK1 activates (+) IL7R by phosphorylation [Imada 2000, PMID 10781830]
- Downstream: JAK1 activates (+) STAT5A by phosphorylation [Mirmohammadsadegh 2006, PMID 16741510] [Imada 2000, PMID 10781830]
- Downstream: JAK1 activates (+) SOCS3 by phosphorylation [Cohney 1999, PMID 10373548]
- Downstream: JAK1 activates (+) SYK by phosphorylation [Zhou 2000, PMID 10825200]
- Downstream: JAK1 activates (+) IL2RB by phosphorylation [Friedmann 1996, PMID 8700888]
- Downstream: JAK1 activates (+) PIK3R1 by phosphorylation [Migone 1998, PMID 9774657]
- Downstream: JAK1 activates (+) PIK3R2 by phosphorylation [Migone 1998, PMID 9774657]
- Downstream: JAK1 activates (+) STAM2 by phosphorylation [Pandey 2000, PMID 10993906]
- Downstream: JAK1 activates (+) STAT1 by transcription regulation [Zhang 2004, PMID 14963018]
- Interacts with: IL5RA [PMID 9516124]; TNFRSF1A [PMID 11801527]; TEC [PMID 9178903]; ERBB2 [PMID 16273093]; ELF3 (IP) [PMID 17353931]; IFNAR2 (IP) [PMID 16710296]; IL2RB [PMID 7973657]; BRCA1 (IP) [PMID 11163768, 16713569]; INPP5D [PMID 10875931]; PTK2B [PMID 10702271]; SHB [PMID 12200137]; SOCS1 [PMID 10856136]; IL4R [PMID 11127821]; SOCS3 [PMID 10373548]; CSF2RB [PMID 9720754]; IL2RG [PMID 8580378]; ARRB1 (IP) [PMID 17353931]; IL3RA [PMID 15988755]; IL9R [PMID 8756628]; FES [PMID 11160325]; ATIC (IP) [PMID 17353931]; IRS2 [PMID 7499365]; IRS1 [PMID 7499365]; MDK (IP) [PMID 16713569]; IL6R [PMID 11557047]
- Interacts with: STAM2 (IP) [PMID 10993906, 16713569]; PRKCZ [PMID 15526032]; PRKCA (IP) [PMID 17290288]